MNXR164392: dolabradiene monooxygenase

Reaction: a reduced flavin (MNXM728238) + O2 (MNXM735438) + dolabradiene (MNXM746535) = an oxidized flavin (MNXM729100) + 15,16-epoxydolabrene (MNXM746534) + H2O (WATER)
Not balanced or not checked.
EC numbers: 1.14.14.159 (dolabradiene monooxygenase)

The same reaction in each source database:
- MetaCyc RXN-19636: dolabradiene + dioxygen + a reduced [NADPH-hemoprotein reductase] => 15,16-epoxydolabrene + H2O + an oxidized [NADPH-hemoprotein reductase]
